Physostigmine
organism not stated, Comparative Toxicogenomics Database, MeSH D010830

Physostigmine results in decreased activity of protein:
- ACHE (PMID 22310180)

Interactions in context:
- Physostigmine binds to and results in decreased activity of DRD1 protein (PMID 9264077)
